Reaction: L-Phenylalanine + 4-Methylthio-2-oxobutanoate <-> L-Methionine + Phenylpyruvate (SABIO-RK)

Klebsiella pneumoniae: aromatic-amino-acid transaminase (EC 2.6.1.57), tyrB (O85746). Source: Tyrosine aminotransferase catalyzes the final step of methionine recycling in Klebsiella pneumoniae (PMID 10074065).
  - 4-Methylthio-2-oxobutanoate + L-Phenylalanine => L-Methionine + Phenylpyruvate; cofactor Pyridoxal phosphate; rate law Michaelis-Menten; recombinant; 37 °C; concentration(4-Methylthio-2-oxobutanoate) 0.01 M, Km(L-Phenylalanine) 0.00201 ± 0.00046 M, concentration(Pyridoxal phosphate) 5e-05 M, Vmax 3e-05 ± 2.333e-06 mol s^-1 g^-1, concentration(L-Phenylalanine) 1e-05 to 0.01 M
Rattus norvegicus: glutamine---pyruvate transaminase (EC 2.6.1.15). Source: The glutamine transaminase-omega-amidase system in rat and human brain (PMID 894284).
  - 4-Methylthio-2-oxobutanoate + L-Phenylalanine => Phenylpyruvate + L-Methionine; tissue liver; rate law Michaelis-Menten; pH 9, 37 °C; concentration(4-Methylthio-2-oxobutanoate) 0.005 M, Vmax 2.417e-06 mol s^-1 g^-1, Km(L-Phenylalanine) 0.0002 M
  - 4-Methylthio-2-oxobutanoate + L-Phenylalanine => Phenylpyruvate + L-Methionine; tissue brain; rate law Michaelis-Menten; pH 9, 37 °C; Km(L-Phenylalanine) 0.0002 M, Vmax 4.028e-06 mol s^-1 g^-1, concentration(4-Methylthio-2-oxobutanoate) 0.005 M
  - L-Methionine + Phenylpyruvate => L-Phenylalanine + 4-Methylthio-2-oxobutanoate; tissue liver; rate law Michaelis-Menten; pH 9, 37 °C; Vmax 3.25e-06 mol s^-1 g^-1, Km(L-Methionine) 0.0033 M, concentration(Phenylpyruvate) 0.00025 M
  - L-Methionine + Phenylpyruvate => L-Phenylalanine + 4-Methylthio-2-oxobutanoate; tissue brain; rate law Michaelis-Menten; pH 9, 37 °C; Km(L-Methionine) 0.003 M, Vmax 4.861e-06 mol s^-1 g^-1, concentration(Phenylpyruvate) 0.00025 M
  - L-Phenylalanine + 4-Methylthio-2-oxobutanoate => L-Methionine + Phenylpyruvate; tissue liver; rate law Michaelis-Menten; pH 9, 37 °C; concentration(L-Phenylalanine) 0.01 M, Km(4-Methylthio-2-oxobutanoate) 8e-05 M, Vmax 1.667e-06 mol s^-1 g^-1
  - 4-Methylthio-2-oxobutanoate + L-Phenylalanine => Phenylpyruvate + L-Methionine; tissue brain; rate law Michaelis-Menten; pH 9, 37 °C; concentration(L-Phenylalanine) 0.01 M, Vmax 2.778e-06 mol s^-1 g^-1, Km(4-Methylthio-2-oxobutanoate) 7.5e-05 M